# (S)-beta-macrocarpene,[reduced NADPH---hemoprotein reductase]:oxygen oxidoreductase
KEGG reaction R12227

[Equation]
(S)-beta-Macrocarpene + Oxygen + [Reduced NADPH---hemoprotein reductase] <=> [(4S)-4-(5,5-Dimethylcyclohex-1-en-1-yl)-cyclohex-1-en-1-yl]methanol + H2O + [Oxidized NADPH---hemoprotein reductase]

[Compounds]
- H2O (C00001, H2O)
- Oxygen (C00007, O2)
- [Reduced NADPH---hemoprotein reductase] (C03024)
- [Oxidized NADPH---hemoprotein reductase] (C03161)
- (S)-beta-Macrocarpene (C19752, C15H24)
- [(4S)-4-(5,5-Dimethylcyclohex-1-en-1-yl)-cyclohex-1-en-1-yl]methanol (C22012, C15H24O)

[Substrate-product pairs]
- (S)-beta-Macrocarpene / [(4S)-4-(5,5-Dimethylcyclohex-1-en-1-yl)-cyclohex-1-en-1-yl]methanol (RC00724)

[Enzymes]
- zealexin A1 synthase (EC 1.14.14.160)

[Comment]
- the first step of three-step reaction (see R12226, R12227+R12228+R12229)
